RHEA:38931: 1-(9Z-octadecenoyl)-sn-glycero-3-phospho-L-serine + H2O = 1-(9Z-octadecenoyl)-sn-glycero-3-phosphate + L-serine + H(+)

Participants:
- 1-(9Z-octadecenoyl)-sn-glycero-3-phospho-L-serine [1-oleoyl-sn-glycero-3-phosphoserine(1−)]: CHEBI:74617; formula C24H45NO9P, charge -1; SMILES CCCCCCCC/C=C\CCCCCCCC(=O)OC[C@@H](O)COP(=O)([O-])OC[C@H]([NH3+])C(=O)[O-]
- H2O [water]: CHEBI:15377; formula H2O, charge 0; SMILES O
- 1-(9Z-octadecenoyl)-sn-glycero-3-phosphate [1-oleoyl-sn-glycero-3-phosphate(2−)]: CHEBI:74544; formula C21H39O7P, charge -2; SMILES CCCCCCCC/C=C\CCCCCCCC(=O)OC[C@@H](O)COP(=O)([O-])[O-]
- L-serine [L-serine zwitterion]: CHEBI:33384; formula C3H7NO3, charge 0; SMILES [NH3+][C@@H](CO)C(=O)[O-]
- H(+) [hydron]: CHEBI:15378; formula H, charge 1; SMILES [H+]
Reaction SMILES (left to right): CCCCCCCC/C=C\CCCCCCCC(=O)OC[C@@H](O)COP(=O)([O-])OC[C@H]([NH3+])C(=O)[O-].[H]O[H]>>CCCCCCCC/C=C\CCCCCCCC(=O)OC[C@@H](O)COP(=O)([O-])[O-].[NH3+][C@@H](CO)C(=O)[O-].[H+]
Status: approved, chemically balanced.
Specific form of: a 1-acyl-sn-glycero-3-phospho-L-serine + H2O = a 1-acyl-sn-glycero-3-phosphate + L-serine + H(+) (RHEA:38999)

Enzymes curated in Swiss-Prot (4 proteins, 4 organisms):
- Rattus norvegicus (Rat): Enpp2, Autotaxin (Q64610; physiological direction left-to-right; experimental; PMID:12354767)
- Bos taurus (Bovine): ENPP2, Autotaxin (A1A4K5; physiological direction left-to-right; by similarity)
- Homo sapiens (Human): ENPP2, Autotaxin (Q13822; physiological direction left-to-right; by similarity)
- Mus musculus (Mouse): Enpp2, Autotaxin (Q9R1E6; physiological direction left-to-right; by similarity)

Literature: PMID:12354767
